One subsystem of Curated model of A. baumannii AYE (BioModels MODEL2406250007), a genome-scale metabolic model of Acinetobacter baumannii AYE: 7 reactions and 9 genes.

reaction | equation | compartment | EC | gene rule | PMID
Aspartyl-tRNA(Asn) amidotransferase | L-Aspartyl-tRNA(Asn) + ATP + L-Glutamine + H2O <-> ADP + L-Asparaginyl-tRNA(Asn) + L-Glutamate + H+ + Phosphate | cytosol | 6.3.5.6 | gatB and ABAYE_RS04050 and ABAYE_RS04055 | -
Aspartate transaminase | 2-Oxoglutarate + L-Aspartate <-> L-Glutamate + Oxaloacetate | cytosol | 2.6.1.1 | ABAYE_RS05270 | -
Alanyl-tRNA synthetase | L-Alanine + ATP + TRNA(Ala) <-> L-Alanyl-tRNA(Ala) + AMP + Diphosphate | cytosol | 6.1.1.7 | ABAYE_RS13005 | -
Aspartate racemase | D-Aspartate <-> L-Aspartate | cytosol | 5.1.1.13 | ABAYE_RS07190 | -
Asparagine synthase (glutamine-hydrolysing) | L-Aspartate + ATP + L-Glutamine + H2O -> AMP + L-Asparagine + L-Glutamate + H+ + Diphosphate | cytosol | 6.3.5.4 | - | -
L-asparaginase | L-Asparagine + H2O -> L-Aspartate + Ammonium | cytosol | 3.5.1.38, 3.5.5.4, 3.5.1.1 | ABAYE_RS16655 or ABAYE_RS11115 | -
Aspartyl-tRNA synthetase | L-Aspartate + ATP + TRNA(Asp) -> AMP + L-Aspartyl-tRNA(Asp) + Diphosphate | cytosol | 6.1.1.12, 6.1.1.23 | ABAYE_RS03490 | -

Subsystem: Alanine and aspartate metabolism